Type: protein
Organism: Homo sapiens

Curated causal relations that act on it:
- DAPK1 (Death-associated protein kinase 1) acts, with unknown effect, on [this protein] by phosphorylation.
  Evidence (PMID 18283219; Homo sapiens): Here we adapted this strategy to successfully screen for dapk substrates. We report the identification of two substrates, ribosomal protein l5 and mcm3.

Regulated entity: RPL5
Identifier: P46777
Protein name: Large ribosomal subunit protein uL18